TPP regulon
Mycobacterium flavescens PYR-GCK, RegPrecise 3

Biological process: Thiamine biosynthesis
Effector: Thiamine pyrophosphate
Regulator family: RF00059
Regulog: TPP - Mycobacteriaceae
Regulator type: RNA regulatory element
Size: 8 genes in 4 operons
Method: comparative genomics reconstruction; positions are relative to the first gene's start codon

Regulated operons:
Operon thiO-thiS-thiG
  Element: CACACGGGAGTCCCG... at -92 (score 41.2)
  thiO (Mflv_0197): Glycine oxidase ThiO (EC 1.4.3.19)
  thiS (Mflv_0196): Sulfur carrier protein ThiS
  thiG (Mflv_0195): Thiazole biosynthesis protein ThiG
Operon thiD
  Element: AACACGCGGGAGCGC... at -96 (score 41.2)
  thiD (Mflv_0181): Phosphomethylpyrimidine kinase (EC 2.7.4.7)
Operon thiC
  Element: GTCGACCACTCGCGG... at -105 (score 49.5)
  thiC (Mflv_0754): Thiamin biosynthesis protein ThiC
Operon ykoE-ykoD-ykoC
  Element: TGGACGCACACGGGA... at -101 (score 47.6)
  ykoE (Mflv_0970): Substrate-specific component YkoE of thiamin-regulated ECF transporter for HydroxyMethylPyrimidine
  ykoD (Mflv_0971): ATPase component YkoD of energizing module of thiamin-regulated ECF transporter for HydroxyMethylPyrimidine
  ykoC (Mflv_0972): Transmembrane component YkoC of energizing module of thiamin-regulated ECF transporter for HydroxyMethylPyrimidine
